small subunit ribosomal protein S18
KEGG ortholog K02963
Symbol: RP-S18, MRPS18, rpsR

## Pathways
  Ribosome (map03010)

## Functional classification
  KEGG Orthology (KO) > Brite Hierarchies > Protein families: genetic information processing > Ribosome
  Ribosome > Ribosomal proteins > Mitochondria/ Chloroplast > Small subunit
  Ribosome > Ribosomal proteins > Bacteria > Small subunit
  Ribosomal proteins [br01610.html] > Ribosomal proteins in prokaryotes and eukaryotes

## Genes in model organisms
  Homo sapiens (human): MRPS18C, MRPS18A
  Mus musculus (house mouse): Gm15946, Mrps18a, Mrps18c
  Drosophila melanogaster (fruit fly): mRpS18A, mRpS18C
  Caenorhabditis elegans (nematode): mrps-18.C, mrps-18A
  Saccharomyces cerevisiae (budding yeast): RSM18
  Arabidopsis thaliana (thale cress): rps18
  Escherichia coli K-12 MG1655: rpsR
  Bacillus subtilis subsp. subtilis 168: rpsR
  Rattus norvegicus (rat): Mrps18c, Mrps18a
  Danio rerio (zebrafish): mrps18a, mrps18c
  Schizosaccharomyces pombe (fission yeast): rsm18
  Oryza sativa japonica (Japanese rice): rps18
  Mycobacterium tuberculosis H37Rv: rpsR1, rpsR2
  Pseudomonas aeruginosa PAO1: rpsR
  Synechocystis sp. PCC 6803: rps18

## Cross-references
  COG: COG0238
  GO: 0005763 0022627

## References
  Arnold RJ and Reilly JP. Observation of Escherichia coli ribosomal proteins and their posttranslational modifications by mass spectrometry. Anal Biochem 269:105-12 (1999) doi:10.1006/abio.1998.3077
